SLC7A1: innate immunity interactions
Curated in InnateDB. Organism: Homo sapiens.

- SLC7A1 interacts with ELAVL1 (physical association; SLC7A1 rna). coimmunoprecipitation, epithelial cell, hepatoma cell line, PMID 16777601